Reaction: 1-Nitrosonaphthalene (MNXM6618) = N-hydroxynaphthalen-1-amine (MNXM7572)
Not balanced or not checked.
Compounds:
- 1-Nitrosonaphthalene (MNXM6618; chebi:34108), C10H7NO, charge 0, SMILES O=NC1=CC=CC2=CC=CC=C21
- N-hydroxynaphthalen-1-amine (MNXM7572; chebi:34871), C10H9NO, charge 0, SMILES ONC1=C2C=CC=CC2=CC=C1

The same reaction in each source database:
- KEGG: 1-Nitrosonaphthalene <=> N-Hydroxy-1-aminonaphthalene
- ModelSEED: 2 H+ + 1-Nitrosonaphthalene = 1-Naphthylhydroxylamine
- VMH: 2 h + 1-Nitrosonaphthalene => N-Hydroxy-1-Aminonaphthalene

Names: R07029

Source identifiers: KEGG R07029, ModelSEED rxn04836, VMH HMR_7086
MetaNetX MNXR110741
